MNXR153270: Crotonobetainyl-CoA: carnitine CoA transferase

Reaction: (R)-carnitine + crotonobetainyl-CoA = (R)-carnitinyl-CoA + Crotonobetaine
Not balanced or not checked.
Compounds:
- (R)-carnitine (MNXM1105737; chebi:16347), C7H15NO3, charge 0, SMILES C[N+](C)(C)C[C@H](O)CC(=O)[O-]
- crotonobetainyl-CoA (MNXM732837; chebi:60933), C28H44N8O17P3S, charge -3, SMILES CC(C)(COP(=O)([O-])OP(=O)([O-])OC[C@H]1O[C@@H](N2C=NC3=C2N=CN=C3N)[C@H](O)[C@@H]1OP(=O)([O-])[O-])[C@@H](O)C(=O)NCCC(=O)NCCSC(=O)/C=C/C[N+](C)(C)C
- (R)-carnitinyl-CoA (MNXM728470; chebi:60932), C28H46N8O18P3S, charge -3, SMILES CC(C)(COP(=O)([O-])OP(=O)([O-])OC[C@H]1O[C@@H](N2C=NC3=C2N=CN=C3N)[C@H](O)[C@@H]1OP(=O)([O-])[O-])[C@@H](O)C(=O)NCCC(=O)NCCSC(=O)C[C@@H](O)C[N+](C)(C)C
- Crotonobetaine (MNXM730037; biggM:ctbt)
EC numbers: 2.8.3.21 (L-carnitine CoA-transferase)

The same reaction in each source database:
- BiGG CRNCBCT (Crotonobetainyl-CoA: carnitine CoA transferase): L-Carnitinyl-CoA + Crotonobetaine = L-Carnitine + Crotonobetainyl-CoA
